MNXR169245: formate dehydrogenase-N

Reaction: CO2 (MNXM13) + a quinol (MNXM56807) = H(+) (MNXM1) + formate (MNXM39) + a quinone (MNXM740099)
Mass and charge balanced.
EC numbers: 1.17.5.3 (formate dehydrogenase-N)

The same reaction in each source database:
- Rhea 48592: a quinone + formate + H(+) = a quinol + CO2
